PRKACA (protein kinase cAMP-activated catalytic subunit alpha)
Canis lupus familiaris, PhosphoSitePlus kinase-substrate dataset

Notation: residue and position, then seven residues on each side, with modifiable residues in lower case

Substrates (3):
- CLNS1A (chloride nucleotide-sensitive channel 1A): S45 YIAESRLsWLDGSGL in Voldacs (in vitro, human kinase)
- PLN (phospholamban): S16 RSAIRRAstIEMPQQ in Phospholamban (in vitro, human kinase); S16 RSAIRRAstIEMPQQ in Phospholamban (in vitro); T17 SAIRRAstIEMPQQA in Phospholamban (in vitro)
- FXYD1 (FXYD domain containing ion transport regulator 1): S83 EEGTFRSsIRRLstR (in vitro, human kinase); S88 RSsIRRLstRRR___ (in vitro, human kinase)
